Organism: Desulfosudis oleivorans (strain DSM 6200 / JCM 39069 / Hxd3) (Desulfococcus oleovorans)

Member: Queuine tRNA-ribosyltransferase, gene tgt (Dole_0084), UniProt A8ZRX7, EC 2.4.2.29
  7-aminomethyl-7-carbaguanine + guanosine(34) in tRNA = 7-aminomethyl-7-carbaguanosine(34) in tRNA + guanine [RHEA:24104]
  Cofactors: Zn(2+)
  Evidence for the pathway: by sequence model

Pathway: tRNA-queuosine biosynthesis (trna modification) in Desulfosudis oleivorans (strain DSM 6200 / JCM 39069 / Hxd3) (Desulfococcus oleovorans).
